MNXR114196: reaction in the MetaNetX namespace

Reaction: Tabtoxin biosynthesis intermediate 1 (MNXM148117) = L-2-acetamido-6-oxoheptanedioate (MNXM1872)
Not balanced or not checked.
Compounds:
- Tabtoxin biosynthesis intermediate 1 (MNXM148117; keggC:C20911), C10H13NO8, charge 0, SMILES CC(=O)N[C@@H](CCC(C(=O)O)C(=O)C(=O)O)C(=O)O
- L-2-acetamido-6-oxoheptanedioate (MNXM1872; chebi:58117), C9H11NO6, charge -2, SMILES CC(=O)N[C@@H](CCCC(=O)C(=O)[O-])C(=O)[O-]

The same reaction in each source database:
- KEGG R10884: N-Acetyl-L-2-amino-6-oxopimelate <=> C20911
